Rubradirin biosynthetic gene cluster (DoBISCUIT) (part 3 of 3)

Organism: Streptomyces rubradiris; strain NRRL 3061 (=NBRC 14000)

- rubC3 (Rubra_00420, AJ871581 82829-83578, +): putative beta-hydroxytyrosyl-S-PCP dehydrogenase. aminocoumarin moiety; 3.3 modification reduction
  PMID 18080113: Biosynthesis of rubradirin as an ansamycin antibiotic from Streptomyces achromogenes var. rubradiris NRRL3061. (Arch Microbiol. , 2008) Curator's comment: Rubradirin生合成clusterの報告。 rubC1-C5はAMC and DHDP biosynthesisに関連する。 Table1>配列比較からの推定機能 RubC3(249aa): Oxoacyl-(acyl carrier protein) reductase rubC1-C4はaminocoumarin生合成に関連するものに似ている。 RubC3はNovJに似ている。NovJはNovKと共にhydroxytyrosine→keto-tyrosineへの変換にゆるく結び付けられている。けれどNovK homologueはrub gene clusterに検出されなかった。 novJを参照しているが、Ref論文はRelated Referenceに登録したものより古い、同じ人たちの2000年のもの。 Related Reference ACC Q9L9F8 PmId PMID 16171397: NovJ/NovK catalyze benzylic oxidation of a beta-hydroxyl tyrosyl-S-pantetheinyl enzyme during aminocoumarin ring formation in novobiocin biosynthesis. (Biochemistry. , 2005) Curator's comment: 357th(Q9L9F8) 47%, 8e-49 Streptomyces sphaeroides_novJ NovJ J2K2 heterotetramerとしてE.coliで発現、精製。RP-HPLCで酵素反応産物を解析。 NovJはNovKとheterotetramerを形成し、beta-OH-Tyr-S-NovHのbeta-OH基を酸化してbeta-keto-Tyr-S-NovHを生成する。この反応には電子受容体としてNADP+が使用される。 NADP-dependent oxidoreductasesとしてのactive sitesがNovJでは保存されているが、NovKではない。NovJのY164A mutantは活性が50倍減る。 -- この残基はRubC3で保存されている(Y150)。
- rubJ (Rubra_00430, AJ871581 83661-84116, +): putative aminodehydroquinate dehydratase. AHBA; 2.2 modification addition of starter unit
  PMID 18080113: Biosynthesis of rubradirin as an ansamycin antibiotic from Streptomyces achromogenes var. rubradiris NRRL3061. (Arch Microbiol. , 2008) Curator's comment: Rubradirin生合成clusterの報告。 Table1>配列比較からの推定機能 RubJ(151aa): aDHQ dehydratase rifamycin産生株で見つかっているAHBA biosynthetic genes, rifK, L, M, N, G, H, and Jの産物と高度な相同性を示す(rubNを除く)6つの遺伝子がrubradirin生合成gene clusterにある。 Related Reference ACC Q7BUF8 NITE Rifam_00600 PmId PMID 11278540: Mutational analysis and reconstituted expression of the biosynthetic genes involved in the formation of 3-amino-5-hydroxybenzoic acid, the starter unit of rifamycin biosynthesis in amycolatopsis Mediterranei S699. (J Biol Chem. , 2001) Curator's comment: 2nd(Q7BUF8) 73%, 3e-55 Amycolatopsis mediterranei_rifJ Aminodehydroquinate dehydratase [Rifam_00600]putative aminodehydroquinate dehydratase rifH, -G, and -J genesの遺伝子産物は shikimate biosynthesis pathwayに関連する酵素に似ている。rifH, G, Jの各mutantは成長に影響を与えないので、shikimate pathwayに直接関連しないことがわかる。また、mutantでもrifamycin B産生をある程度保つことから、shikimate pathwayのgeneが代替していると考えられる。 ACC P43877 PmId PMID 8170389: Characterization of a 3-dehydroquinase gene from Actinobacillus pleuropneumoniae with homology to the eukaryotic genes qa-2 and QUTE. (Mol Microbiol. , 1994) Curator's comment: 97th(P43877) 47%, 4e-28 Actinobacillus pleuropneumoniae_aroQ 3-dehydroquinate dehydratase(EC 4.2.1.10) HAMAP MF_00169 template 大腸菌aroD(classII)を相補するものとしてクローニングされた。aroDとは相同性がない。
- Rubra_00440 (AJ871581 84130-84912, +): putative type II thioesterase. type II thioesterase; 1.4 Other
  note: ORF12
  PMID 18080113: Biosynthesis of rubradirin as an ansamycin antibiotic from Streptomyces achromogenes var. rubradiris NRRL3061. (Arch Microbiol. , 2008) Curator's comment: Rubradirin生合成clusterの報告。 Table1>配列比較からの推定機能 ORF12(260aa): Thioesterase 本文に詳細記載なし Related Reference ACC Q7BUF9 NITE Rifam_00540 PmId PMID 19103602: Structure and functional analysis of RifR, the type II thioesterase from the rifamycin biosynthetic pathway. (J Biol Chem. , 2009) Curator's comment: 6th(Q7BUF9) 63%, 1e-79 Amycolatopsis mediterranei_rifR RifR [Rifam_00540]type II thioesterase orf12=rifR RifRは、acyl-CoAsよりもacyl carrier domainのphosphopantetheinyl armからのacyl unitsを加水分解する(Steady-state kinetics)。 helical lidの運動が、RifR active siteへの基質のアクセスを調節する(立体構造解析)。 RifRがCoA基質よりACP基質への反応を好むことは、type II thioesteraseがcarrier domainsから異常unitsを除くようなhousekeeping functionsをすると考えられていることに一致する。
- rubP4 (Rubra_00450, AJ871581 85136-85948, +): hypothetical protein. 5.4 hypothetical protein
  PMID 18080113: Biosynthesis of rubradirin as an ansamycin antibiotic from Streptomyces achromogenes var. rubradiris NRRL3061. (Arch Microbiol. , 2008) Curator's comment: Rubradirin生合成clusterの報告。 Table1>配列比較からの推定機能 RubP4(270aa): Hydroxylase 本文に記載なし。 Related Reference ACC Q2PC57 NITE Rubra_00330 PmId PMID 18080113: Biosynthesis of rubradirin as an ansamycin antibiotic from Streptomyces achromogenes var. rubradiris NRRL3061. (Arch Microbiol. , 2008) Curator's comment: 2nd, id98%, 1e-150 Rubradirin生合成cluster内homolog [Rubra_00330]hypothetical protein RubP3(270aa): Hydroxylase rubransarolのmorpholine環形成のための様式は不明なままだが、rubF4 to rubF7 and rubP3 genesがこの過程で役割を果たすかもしれない。
- rubG (Rubra_00460, AJ871581 86106-87158, +): putative aminodehydroquinate synthase. AHBA; 2.2 modification addition of starter unit; EC 4.2.3.-
  PMID 18080113: Biosynthesis of rubradirin as an ansamycin antibiotic from Streptomyces achromogenes var. rubradiris NRRL3061. (Arch Microbiol. , 2008) Curator's comment: Rubradirin生合成clusterの報告。 Table1>配列比較からの推定機能 RubG(350aa): aDHQ synthase rifamycin産生株で見つかっているAHBA biosynthetic genes, rifK, L, M, N, G, H, and Jの産物と高度な相同性を示す(rubNを除く)6つの遺伝子がrubradirin生合成gene clusterにある。 rubG and rubHは転写的にリンクされている。 Related Reference ACC O52549 NITE Rifam_00280 PmId PMID 11278540: Mutational analysis and reconstituted expression of the biosynthetic genes involved in the formation of 3-amino-5-hydroxybenzoic acid, the starter unit of rifamycin biosynthesis in amycolatopsis Mediterranei S699. (J Biol Chem. , 2001) Curator's comment: 3rd, 76%, 1e-141 Amycolatopsis mediterranei_rifG(aroB) 3-dehydroquinate synthase(EC 4.2.3.4) [DoBISCUIT]putative aminodehydroquinate synthase rifamycinと関連ansamycinsのPKS starter 3-amino-5-hydroxybenzoic acid (AHBA)の生合成経路について調査。関連遺伝子の不活化、異種性発現、中間体を基質とした反応確認など。 RifG: Aminodehydroquinate synthase rifH, -G, and -J genesの遺伝子産物は shikimate biosynthesis pathwayに関連する酵素に似ている。rifH, G, Jの各mutantは成長に影響を与えないので、shikimate pathwayに直接関連しないことがわかる。また、mutantでもrifamycin B産生をある程度保つことから、shikimate pathwayのgeneが代替していると考えられる。 AHBA biosynthetic genesをプラスミドに組み込んだS. coelicolor YU105を使ってAHBA生産を調べると、rifGを除いた場合はAHBA biosynthetic genesが全て揃っている場合と比較して、AHBAの生産量が約10%にまで落ちることが示されており、rifGはAHBAの生産に関与していることが示されている。 ACC P0A4Z4 PmId PMID 17586643: Functional characterization by genetic complementation of aroB-enc
- rubH (Rubra_00470, AJ871581 87155-88378, +): putative 3,4-dideoxy-4-amino-D-arabino-heptulosonate 7-phosphate synthase putative aminoDAHP synthase. AHBA; 2.2 modification addition of starter unit
  PMID 18080113: Biosynthesis of rubradirin as an ansamycin antibiotic from Streptomyces achromogenes var. rubradiris NRRL3061. (Arch Microbiol. , 2008) Curator's comment: Rubradirin生合成clusterの報告。 Table1>配列比較からの推定機能 RubH(407aa): aDAHP synthase rifamycin産生株で見つかっているAHBA biosynthetic genes, rifK, L, M, N, G, H, and Jの産物と高度な相同性を示す(rubNを除く)6つの遺伝子がrubradirin生合成gene clusterにある。 rubG and rubHは転写的にリンクされている。 Related Reference ACC O52550 NITE Rifam_00290 PmId PMID 11278540: Mutational analysis and reconstituted expression of the biosynthetic genes involved in the formation of 3-amino-5-hydroxybenzoic acid, the starter unit of rifamycin biosynthesis in amycolatopsis Mediterranei S699. (J Biol Chem. , 2001) PMID 11804477: Biosynthesis of 1-deoxy-1-imino-D-erythrose 4-phosphate: a defining metabolite in the aminoshikimate pathway. (J Am Chem Soc. , 2002) Curator's comment: 3rd, 66%, 1e-151 Amycolatopsis mediterranei_rifH RifH [Rifam_00290]aminoDAHP synthase --- [PMID: 11278540](2001) rifH, -G, and -J genesの遺伝子産物は shikimate biosynthesis pathwayに関連する酵素に似ている。rifH, G, Jの各mutantは成長に影響を与えないので、shikimate pathwayに直接関連しないことがわかる。また、mutantでもrifamycin B産生をある程度保つことから、shikimate pathwayのgeneが代替していると考えられる。 --- [PMID: 11804477](2002) starter AHBAの前駆体aminoDAHP合成が、3-amino-3-deoxy-D-fructose 6-phosphate(aminoF6P)に由来することを確認している。 aminoF6P, D-ribose 5-phosphate(R5P), phosphoenolpyruvate(PEP), E.coli transketolase_TktA, A. mediterranei RifH aminoDAHP synthase(64units)で反応すると、aminoDAHP, DAHPを産生。 使用しているRifHはFloss HG.提供
- rubP2 (Rubra_00480, AJ871581 89824-88622, -): putative cytochrome P450. 3.3 modification reduction
  PMID 18080113: Biosynthesis of rubradirin as an ansamycin antibiotic from Streptomyces achromogenes var. rubradiris NRRL3061. (Arch Microbiol. , 2008) Curator's comment: Rubradirin生合成clusterの報告。 Table1>配列比較からの推定機能 RubP2(400aa): Cytochrome P450 本文に詳細記載なし。 Related Reference ACC Q2PC84 NITE Rubra_00060 PmId PMID 18080113: Biosynthesis of rubradirin as an ansamycin antibiotic from Streptomyces achromogenes var. rubradiris NRRL3061. (Arch Microbiol. , 2008) Curator's comment: 2nd, id71%, 1e-159 Rubradirin生合成cluster内homolog Table1>配列比較からの推定機能 RubP3(427aa): Cytochrome P450 機能は不明だが、アグリコンの形成後、Morpholine ring形成に関与していると推測される。 ACC P48635 PmId PMID 8416893: Identification of a Saccharopolyspora erythraea gene required for the final hydroxylation step in erythromycin biosynthesis. (J Bacteriol. , 1993) PMID 7849045: ( , ) Curator's comment: Blast 28th, id41%, 5e-63 Saccharopolyspora erythraea_eryK Erythromycin C-12 hydroxylase(EC 1.14.13.154) --- [PMID: 8416893](1993) Saccharopolyspora erythraea (Streptomyces erythraeus)において、P450 monooxygenase familyに属するEryKが、erythromycin生合成の最終反応の1つであるmacrolactone ringのC-12 hydroxylationに関与していることをeryK変異体を作成して調べている。 --- [PMID: 7849045](1995) 不溶性封入体としてE.coliでEryKを過剰産生し、可溶化、再折りたたみ、active holo-EryK再構築をした。動態確認で、erythromycin Bより1200-1900倍もerythromycin Dを基質として好むことが分かった。
- rubG2 (Rubra_00490, AJ871581 91154-89958, -): glycosyltransferase. 2.3 modification addition of sugar moiety
  PMID 18080113: Biosynthesis of rubradirin as an ansamycin antibiotic from Streptomyces achromogenes var. rubradiris NRRL3061. (Arch Microbiol. , 2008) Curator's comment: Rubradirin生合成clusterの報告。 Table1>配列比較からの推定機能 RubG2(398aa): Glycosyltransferase 2つのglycosyltransferase analogues RubG1 and G2がrub gene clusterで検出された。 RubG2 mutantの産物をHPLCでwildと比較したところRubradirinは検出されず、LC-MS解析でrubransarolのピークが示されたことから、RubG2の機能はrubradirin生合成におけるglycosylTFである。
- rubRg3 (Rubra_00500, AJ871581 91448-92320, +): putative transcriptional regulator. SARP family; 4.1 transcriptional regulator
  PMID 18080113: Biosynthesis of rubradirin as an ansamycin antibiotic from Streptomyces achromogenes var. rubradiris NRRL3061. (Arch Microbiol. , 2008) Curator's comment: Rubradirin生合成clusterの報告。 Table1>配列比較からの推定機能 RubRg3(290aa): DnrI rub cluster内に3つのputative transcription regulator genesあり。 RubRg1 and RubRg2は細菌のtranscription activators(DnrI, RedD, and AfsRを含む)に似ている。 RubRg3はhelix-turn-helix DNA-binding domainを含むresponse regulatorをコードする。 Related Reference ACC P25047 NITE Adria_00210 PmId PMID 1729206: Regulation of secondary metabolism in Streptomyces spp. and overproduction of daunorubicin in Streptomyces peucetius. (J Bacteriol. , 1992) PMID 7868593: Functional characterization and transcriptional analysis of the dnrR1 locus, which controls daunorubicin biosynthesis in Streptomyces peucetius. (J Bacteriol. , 1995) PMID 8971703: Purification and characterization of the DNA-binding protein DnrI, a transcriptional factor of daunorubicin biosynthesis in Streptomyces peucetius. (Mol Microbiol. , 1996) PMID 16545946: Feedback regulation of doxorubicin biosynthesis in Streptomyces peucetius. (Res Microbiol. , 2006) PMID 20529134: Modulation of dnrN expression by intracellular levels of DnrO and daunorubicin in Streptomyces peucetius. (FEMS Microbiol Lett. , 2010) PMID 20158521: Daunorubicin efflux in Streptomyces peucetius modulates biosynthesis by feedback regulation. (FEMS Microbiol Lett. , 2010) Curator's comment: Blast 29th, id42%, 5e-44 Streptomyces peucetius_dnrI Regulatory pr
- rubN7 (Rubra_00510, AJ871581 92317-93243, +): NDP-hexose C-4 O-methyltransferase. D-rubranitrose; 2.3 modification addition of sugar moiety; EC 2.1.1.-
  PMID 18080113: Biosynthesis of rubradirin as an ansamycin antibiotic from Streptomyces achromogenes var. rubradiris NRRL3061. (Arch Microbiol. , 2008) PMID 23885759: Nitrososynthase-triggered oxidative carbon-carbon bond cleavage in baumycin biosynthesis. (J Am Chem Soc. , 2013) Curator's comment: [PMID: 18080113](2008) Rubradirin生合成clusterの報告。 Table1>配列比較からの推定機能 RubN7(308aa): Unknown 本文中ではO-methyltransferase RubN1-N8はdTDP-D-rubranitroseの合成に推定的に関与していることが配列解析で明らかになった。 nanchangmycin producerであるS. nanchangensisのL-evernitrose and O-methyl-L-rhodinoseに関与する4-O-methyltransferase(Sun et al. 2003)に高度な類似性を示すが、deoxysugar pathwaysに関連するその他のO-methyltransferasesとの有意な類似性は示さない。 --- [PMID: 23885759](2013) RubN7をクローニング、過剰発現、精製。dTDP-L-epi-vancosamineとSAMとRubN7のインキュベーションで、dTDP-L-evernosamineの形成(4-O-methylation)が見られた。 Related Reference ACC Q2I754 PmId PMID 16632249: Biosynthesis of the terpene phenalinolactone in Streptomyces sp. Tu6071: analysis of the gene cluster and generation of derivatives. (Chem Biol. , 2006) Curator's comment: 5th(Q2I754) 57%, 3e-95 Streptomyces sp. Tu6071_plaM1 PlaM1 PlaM1は、putative rhodinosyl-4-O-methyltransferase_NanMと高い相同性あり。 PlaM1 inactive mutantでは、wildの主要代謝産物phenalinolactones A and Dが両方とも産生されず、新しい代謝産物を産生する。それはphenalinolactones chromophoreの典型的なUV/VIS spectrumを示すが、HPLC/electrospray ionization (ESI)-MSによって解析したところ、methyl基がないことがわかった。さらに1H-NMR spectroscopyからその位置を同定した。 以上からPlaM1がL-amicetosyl-4''-O-methyltransferaseであることが実証された。
- rubN6 (Rubra_00520, AJ871581 93240-94229, +): NDP-hexose C-4 ketoreductase. D-rubranitrose; 2.3 modification addition of sugar moiety
  PMID 18080113: Biosynthesis of rubradirin as an ansamycin antibiotic from Streptomyces achromogenes var. rubradiris NRRL3061. (Arch Microbiol. , 2008) PMID 16614891: Functional characterization of ketoreductase (rubN6) and aminotransferase (rubN4) genes in the gene cluster of Streptomyces achromogenes var. rubradiris. (Biotechnol Lett. , 2006) Curator's comment: [PMID: 18080113](2008) Rubradirin生合成clusterの報告。 Table1>配列比較からの推定機能 RubN6(329aa): 4-Ketoreductase RubN1-N8はdTDP-D-rubranitroseの合成に推定的に関与していることが配列解析で明らかになった。 --- 上記論文でrubN4, N6のrefとして挙げられているもの。 [PMID: 16614891](2006) abstract rubN6 and rubN4をHis-tagged fusion proteinsとしてE.coliで異種性に発現。 それぞれのdTDP-glucose 4-ketoreductase and dTDP-glucose 3-aminotransferaseの機能性を、in vitro enzyme assayによって検証。
- rubN3 (Rubra_00530, AJ871581 95616-94240, -): putative dTDP-4-keto-6-deoxy-D-glucose 2,3-dehydratase. D-rubranitrose; 2.3 modification addition of sugar moiety
  PMID 18080113: Biosynthesis of rubradirin as an ansamycin antibiotic from Streptomyces achromogenes var. rubradiris NRRL3061. (Arch Microbiol. , 2008) Curator's comment: Rubradirin生合成clusterの報告。 Table1>配列比較からの推定機能 RubN3(458aa): TDP-glucose-2,3-dehydratase RubN1-N8はdTDP-D-rubranitroseの合成に推定的に関与していることが配列解析で明らかになった。 Related Reference ACC Q845B8 PmId PMID 12889805: Functional identification of rub52 gene involved in the biosynthesis of rubradirin. (Biotechnol Lett. , 2003) Curator's comment: 2nd, 100%, 0.0 Streptomyces achromogenes_rub52 DTDP-glucose-2,3-dehydratase Q2PC37と同じrubradirin産生株NRRL3061での配列だが、position356でのC→Wの1aaのみ異なる。 Streptomyces achromogenes var. nibradiris NRRL3061のrub52を、E.coliで可溶性His-tagged fusion proteinとして発現。in vitro enzyme assayからthymidine diphospho-4-keto-6-deoxyglucoseのC-2 deoxygenation機能性が割り当てられた。
- rubN1 (Rubra_00540, AJ871581 97072-96035, -): putative glucose-1-phosphate thymidylyltransferase putative dTDP-glucose synthase. D-rubranitrose; 2.3 modification addition of sugar moiety; EC 2.7.7.24
  PMID 18080113: Biosynthesis of rubradirin as an ansamycin antibiotic from Streptomyces achromogenes var. rubradiris NRRL3061. (Arch Microbiol. , 2008) Curator's comment: Rubradirin生合成clusterの報告。 Table1>配列比較からの推定機能 RubN1(345aa): dTDP-glucose synthase RubN1-N8はdTDP-D-rubranitroseの合成に推定的に関与していることが配列解析で明らかになった。 Related Reference ACC Q194R4 NITE Mith_00060 PmId PMID 9150235: Cloning and insertional inactivation of Streptomyces argillaceus genes involved in the earliest steps of biosynthesis of the sugar moieties of the antitumor polyketide mithramycin. (J Bacteriol. , 1997) Curator's comment: 21st(Q194R4) 50%, 3e-83 Streptomyces argillaceus_mtmD DTDP-glucose synthase E. coli発現タンパクで以下の2酵素の活性みている。 mtmD: glucose-1-phosphate:dTTP thymidylyl transferase mtmE: dTDP-D-glucose 4,6-dehydratase mtmD mutant -- accumulates premithramycinone
- rubP5 (Rubra_00550, AJ871581 97618-99207, +): putative oxidoreductase. 5.1 general function
  PMID 18080113: Biosynthesis of rubradirin as an ansamycin antibiotic from Streptomyces achromogenes var. rubradiris NRRL3061. (Arch Microbiol. , 2008) Curator's comment: Rubradirin生合成clusterの報告。 Table1>配列比較からの推定機能 RubP5(530aa): Mitomycin resistance (MitR) 本文に詳細記載なし。 Related Reference ACC Q9KHK2 NITE Enter_00130 PmId PMID 11893195: Mutational analysis of the enterocin favorskii biosynthetic rearrangement. (Org Lett. , 2002) PMID 15505225: EncM, a versatile enterocin biosynthetic enzyme involved in Favorskii oxidative rearrangement, aldol condensation, and heterocycle-forming reactions. (Proc Natl Acad Sci U S A. , 2004) PMID 17704772: Enzymatic total synthesis of enterocin polyketides. (Nat Chem Biol. , 2007) Curator's comment: 132nd(Q9KHK2) 31%, 1e-35 Streptomyces maritimus_encM Putative FAD-dependent oxygenase EncM --- [PMID: 11893195](2002) abstract S.maritimusのenterocin合成に関わるencMおよびencKの解析。 どちらのmutantも、enterocin産生が停止し、nonrearranged-、nonmethylated polyketideが蓄積。 これまでは、EncMがFavorskii-like rearrangement、EncKがO-methylationを触媒していると 考えられていたが、どちらのproductもFavorskii-like rearrangementに関与していることが示された。 特に、EncMについては、その役割から"favorskiiase"とも呼ばれるようである。 --- [PMID: 15505225](2004) S.maritimusのenterocin合成に関わる遺伝子群のタンパク発現ベクター(encABCDLMNおよびそのvariantなどを含む)を構築。host cell にS.lividans K4-114株を用いてrecombinant strainを作製し、各発現タンパクによる主要polyketide産物を調査。 encABCLMN/encDでFavorskii-like rearrangement済のdesmethyl-5-deoxyenterocinを検出。 [PMID: 11893195]のときはEncKもFavorskii rearrangementに関与すると考えられていたが、[PMID: 15505225]に
- rubC4 (Rubra_00560, AJ871581 100098-99418, -): putative transcriptional regulator. 4.1 transcriptional regulator
  PMID 18080113: Biosynthesis of rubradirin as an ansamycin antibiotic from Streptomyces achromogenes var. rubradiris NRRL3061. (Arch Microbiol. , 2008) Curator's comment: Rubradirin生合成clusterの報告。 rubC1-C5はAMC and DHDP biosynthesisに関連する。 Table1>配列比較からの推定機能 RubC4(226aa): LmbU rubC1-C4はaminocoumarin生合成に関連するものに似ている。 RubC4はnovobiocin生合成に必須でないNovEに似ている。 Related Reference ACC Q9L9G3 PmId PMID 18568336: novE and novG act as positive regulators of novobiocin biosynthesis. (Arch Microbiol. , 2008) Curator's comment: 12th(Q9L9G3) 45%, 7e-36, N末イマイチ Streptomyces sphaeroides_novE NovE novEの過剰発現はnovobiocin形成の増加、不活化は強い減少をもたらした。この減少はnovEまたはnovobiocin生合成のpositive regulator gene novGで回復する。 NovEをE.coliで発現、精製。NovGで見られるDNA-binding特性がNovEには見られなかった。 NovE不在下でnovG発現、NovG不在下でnovE発現することがRT-PCRで示され、NovEとNovGの間に相互関係はなさそう。
- rubC5 (Rubra_00570, AJ871581 101614-100355, -): hypothetical protein. 5.4 hypothetical protein
  PMID 18080113: Biosynthesis of rubradirin as an ansamycin antibiotic from Streptomyces achromogenes var. rubradiris NRRL3061. (Arch Microbiol. , 2008) Curator's comment: Rubradirin生合成clusterの報告。 Table1>配列比較からの推定機能 RubC5(431aa): Putative secreted protein, monooxygenase rubC1-C5はAMC and DHDP biosynthesisに関連するとの記述はあるが、RubC5については詳細記載なし。
- rubRg4 (Rubra_00580, AJ871581 105268-103001, -): putative transcriptional regulator. 4.1 transcriptional regulator

PKS Type: A: TypeI modular, B: other
Starter Unit: 3-amino-5-hydroxybenzoic acid (AHBA)
Chain Length: A: 7
Sugar Unit: D-rubranitrose
Classification: Ansamycin
Activity: Antibacterial
Composition: C48H46N4O20, Rubradirin

References
Identification of a gene cluster of biosynthetic genes of rubradirin substructures in S. achromogenes var. rubradiris NRRL3061. Sohng JK, Oh TJ, Lee JJ, Kim CG. Mol Cells. 7 (1997) 674-81, PMID 9387157
Functional characterization of ketoreductase (rubN6) and aminotransferase (rubN4) genes in the gene cluster of Streptomyces achromogenes var. rubradiris. Lamichhane J, Liou K, Lee HC, Kim CG, Sohng JK. Biotechnol Lett. 28 (2006) 545-53, PMID 16614891
Biosynthesis of rubradirin as an ansamycin antibiotic from Streptomyces achromogenes var. rubradiris NRRL3061. Kim CG, Lamichhane J, Song KI, Nguyen VD, Kim DH, Jeong TS, Kang SH, Kim KW, Maharjan J, Hong YS, Kang JS, Yoo JC, Lee JJ, Oh TJ, Liou K, Sohng JK. Arch Microbiol. 189 (2008) 463-73, PMID 18080113
A unifying nitrososynthase involved in nitrosugar biosynthesis. Hu Y, Al-Mestarihi A, Grimes CL, Kahne D, Bachmann BO. J Am Chem Soc. 130 (2008) 15756-7, PMID 18983146
Adenylate-forming enzymes of rubradirin biosynthesis: RubC1 is a bifunctional enzyme with aminocoumarin acyl ligase and tyrosine-activating domains. Boll B, Hennig S, Xie C, Sohng JK, Heide L. Chembiochem. 12 (2011) 1105-14, PMID 21448870
A domain of RubC1 of rubradirin biosynthesis can functionally replace MbtH-like proteins in tyrosine adenylation. Boll B, Heide L. Chembiochem. 14 (2013) 43-4, PMID 23225745
Nitrososynthase-triggered oxidative carbon-carbon bond cleavage in baumycin biosynthesis. Al-Mestarihi A, Romo A, Liu HW, Bachmann BO. J Am Chem Soc. 135 (2013) 11457-60, PMID 23885759